Enolization: reactions of human microbiome metabolites

Source: MiMeDB, the Microbial Metabolites Database

Reactions (main precursor => main product):
2-Phospho-D-glyceric acid => Phosphoenolpyruvic acid; enzyme: Enolase; found in 1 microbe, among them Escherichia coli; source PathBank
Phosphoenolpyruvic acid => 2-Phosphoglyceric acid; enzyme: Enolase; found in 1 microbe, among them Escherichia coli; source PathBank
2-Phosphoglyceric acid => Phosphoenolpyruvic acid; enzyme: Enolase; found in 1 microbe, among them Escherichia coli; source PathBank